Pathway figure: The polyol pathway
Paper: The polyol pathway is an evolutionarily conserved system for sensing glucose uptake. Hiroko Sano, et al. PLoS Biol. 2022 Jun;20(6):e3001678. PMC9223304, F6

Caption: (A) Metabolic pathways leading to Mondo/ChREBP activation. Glucose-6-phosphate (Glucose-6-P), xylulose-5-phosphate (Xu-5-P), and fructose 2,6-bisphosphate (Fructose-2,6-BP) were identified previously as MondoA/ChREBP-activating metabolites in mammalian cell culture systems (gray arrows) []. These metabolites are generated in glycolysis (blue arrows) or PPP (green arrow). Our study revealed that the polyol pathway (magenta arrows) has a significant contribution to activating Mondo/ChREBP in flies and mice (magenta arrows). (B) Physiological roles of the polyol pathway. The polyol pathway monitors glucose levels and regulates Mondo/ChREBP accordingly. This system allows animals to adjust metabolic activities to glucose availability and perform proper physiological functions. AR, aldose reductase; ChREBP, carbohydrate response element-binding protein; HK, hexokinase; Mlx, Max-like protein X; PFK1, phosphofructokinase 1; PFK2, phosphofructokinase 2; PPP, pentose phosphate pathway; Sodh, sorbitol dehydrogenase.
